A KEGG ortholog group

Diseases
* Syndromic intellectual developmental disorder (H02463)

Functional classification
* KEGG Orthology (KO) > Brite Hierarchies > Protein families: genetic information processing > Chromosome and associated proteins
* Chromosome and associated proteins > Eukaryotic type > Histone modification proteins > HDAC complexes > BRAF-HDAC complex

Name of this ortholog: PHD finger protein 21A
KEGG ortholog K24651
Symbol: PHF21A

Genes in model organisms
* Homo sapiens (human): PHF21A
* Mus musculus (house mouse): Phf21a
* Rattus norvegicus (rat): Phf21a
* Danio rerio (zebrafish): phf21aa, phf21ab

References
* Iwase S et al. Characterization of BHC80 in BRAF-HDAC complex, involved in neuron-specific gene repression. Biochem Biophys Res Commun 322:601-8 (2004) PMID:15325272
